Drug: Acetylcysteine sodium salt
KEGG drug D07554
Also called: L-Cysteine, N-acetyl-, sodium salt; Acetylcysteine Sodium (TN)

Properties
  Formula: C5H8NO3S. Na
  Exact mass: 185.0123
  Mol weight: 185.18

Efficacy
  Mucolytic

Classification
  Anatomical Therapeutic Chemical (ATC) classification > R RESPIRATORY SYSTEM > R05 COUGH AND COLD PREPARATIONS > R05C EXPECTORANTS, EXCL. COMBINATIONS WITH COUGH SUPPRESSANTS > R05CB Mucolytics > R05CB01 Acetylcysteine
  Anatomical Therapeutic Chemical (ATC) classification > S SENSORY ORGANS > S01 OPHTHALMOLOGICALS > S01X OTHER OPHTHALMOLOGICALS > S01XA Other ophthalmologicals > S01XA08 Acetylcysteine
  Anatomical Therapeutic Chemical (ATC) classification > V VARIOUS > V03 ALL OTHER THERAPEUTIC PRODUCTS > V03A ALL OTHER THERAPEUTIC PRODUCTS > V03AB Antidotes > V03AB23 Acetylcysteine

Comment
  Cysteine derivative
  ATC code: R05CB01 S01XA08 V03AB23
  Chemical structure group: DG01069
  Product (DG01069): D00221<JP/US>

Cross-references
  CAS: 19542-74-6
  PubChem: 51091875
  LigandBox: D07554
  NIKKAJI: J242.845H
